A biochemical reaction

[Equation]
(2S)-Methylsuccinyl-CoA + Electron-transferring flavoprotein <=> 2-Methylfumaryl-CoA + Reduced electron-transferring flavoprotein

[Compounds]
  Electron-transferring flavoprotein (C04253)
  Reduced electron-transferring flavoprotein (C04570)
  2-Methylfumaryl-CoA (C06028, C26H40N7O19P3S)
  (2S)-Methylsuccinyl-CoA (C18324, C26H42N7O19P3S)

[Substrate-product pairs]
  2-Methylfumaryl-CoA / (2S)-Methylsuccinyl-CoA (RC02483)

[Pathways]
  Glyoxylate and dicarboxylate metabolism (map00630)
  Metabolic pathways (map01100)
  Microbial metabolism in diverse environments (map01120)
  Carbon metabolism (map01200)

[Modules]
  Ethylmalonyl pathway (M00373)

This reaction is (2S)-methylsuccinyl-CoA:electron-transfer flavoprotein oxidoreductase.
KEGG reaction R09293

[Enzymes]
  (2S)-methylsuccinyl-CoA dehydrogenase (EC 1.3.8.12)

[Orthologs]
  (2S)-methylsuccinyl-CoA dehydrogenase (mcd, K14448)

[Cross-references]
  RHEA: 45031
